Putrescine
Homo sapiens, Comparative Toxicogenomics Database, MeSH D011700

Interactions in context:
- Putrescine binds to and results in increased activity of ADRB1 protein (PMID 20885010)
- Putrescine binds to and results in increased activity of ADRB2 protein (PMID 20885010)
- Amiloride inhibits the reaction [AOC1 protein results in increased degradation of Putrescine] (PMID 8144586)
- AOC1 protein results in increased degradation of Putrescine (PMID 8144586)
- AOC1 protein results in increased metabolism of Putrescine (PMID 12072962)
- ethylisopropylamiloride inhibits the reaction [AOC1 protein results in increased degradation of Putrescine] (PMID 8144586)
- phenylamil inhibits the reaction [AOC1 protein results in increased degradation of Putrescine] (PMID 8144586)
- pimagedine inhibits the reaction [AOC1 protein results in increased degradation of Putrescine] (PMID 8144586)
- Heparin inhibits the reaction [[Putrescine binds to TEMPO] inhibits the reaction [MPO protein results in increased chemical synthesis of Hypochlorous Acid]] (PMID 34085520)
- [Putrescine binds to TEMPO] inhibits the reaction [MPO protein results in increased chemical synthesis of Hypochlorous Acid] (PMID 34085520)
- [Putrescine binds to TEMPO] inhibits the reaction [MPO protein results in increased degradation of Hydrogen Peroxide] (PMID 34085520)
- [Putrescine binds to TEMPO] inhibits the reaction [MPO protein results in increased oxidation of Nitric Oxide] (PMID 34085520)

Effects on cell and tissue processes:
- Putrescine results in increased cell death, in Cerebral Cortex, Neurons, Cells, Cultured (PMID 17941054)
- Putrescine results in decreased cell growth, in Hepatocytes, Cells, Cultured (PMID 30639138)
- Liraglutide inhibits the reaction [[Pyruvaldehyde affects cellular metabolic process] which results in decreased abundance of Putrescine], in Neural Stem Cells, Cell Line, Tumor (PMID 35985417)
- [Pyruvaldehyde affects cellular metabolic process] which results in decreased abundance of Putrescine, in Neural Stem Cells, Cell Line, Tumor (PMID 35985417)
- Putrescine results in increased lactate biosynthetic process, in Hepatocytes, Cells, Cultured (PMID 30639138)
- [geraniol results in decreased polyamine biosynthetic process] which results in decreased abundance of Putrescine, in Caco-2 Cells (PMID 11408542)
- Putrescine inhibits the reaction [Ornithine Decarboxylase Inhibitors inhibits the reaction [PRL protein inhibits the reaction [Methotrexate results in increased positive regulation of apoptotic process]]], in HL-60 Cells (PMID 16520895)
- [ortho-topolin riboside affects putrescine metabolic process] which results in decreased abundance of Putrescine, in Lung, Cell Line, Tumor (PMID 35066937)
- [ortho-topolin riboside affects putrescine metabolic process] which results in decreased abundance of Putrescine, in Lung, Cell Line (PMID 35066937)
- [ortho-topolin riboside affects putrescine metabolic process] which results in increased abundance of Putrescine, in A549 Cells (PMID 35066937)
- [ortho-topolin riboside affects putrescine metabolic process] which results in increased abundance of Putrescine, in Lung, Cell Line, Tumor (PMID 38325522)
- [Putrescine binds to TEMPO] inhibits the reaction [MPO protein results in increased reactive nitrogen species metabolic process], in Cell-Free System (PMID 34085520)
- [Putrescine binds to TEMPO] inhibits the reaction [[MPO protein results in increased reactive nitrogen species metabolic process] which results in increased abundance of 3-nitrotyrosine], in Cell-Free System (PMID 34085520)
- [ochratoxin A affects regulation of cellular metabolic process] which affects the abundance of Putrescine, in Kidney Tubules, Proximal, Cell Line (PMID 30559759)
- Putrescine affects regulation of mitochondrial membrane potential, in Hepatocytes, Cells, Cultured (PMID 30639138)
